Ligand: Hamp
Organism: Mus musculus
Protein name: Hepcidin

Receptors in cell-cell communication lists:
- Slc40a1 (Ferroportin): listed by NicheNet v1; predicted